beta-D-Gentiobiosyl crocetin
KEGG compound C19869

Properties:
- Formula: C32H44O14
- Exact mass: 652.2731
- Mol weight: 652.68

Reactions:
- UDP-glucose + beta-D-Gentiobiosyl crocetin <=> UDP + trans-Crocetin (beta-D-glucosyl) (beta-D-gentibiosyl) ester (R09759, EC 2.4.1.271)
- UDP-glucose + beta-D-Glucosyl crocetin <=> UDP + beta-D-Gentiobiosyl crocetin (R10988, EC 2.4.1.330)

Pathways:
- Biosynthesis of various plant secondary metabolites (map00999)
- Metabolic pathways (map01100)
- Biosynthesis of secondary metabolites (map01110)

Modules:
- Crocin biosynthesis, crocetin => crocin (M00900)

Cross-references:
- PubChem: 135626336
